MND2 (SGD:S000001464)
GO-CAM causal activity model. Organism: Saccharomyces cerevisiae S288C.

Annotated activities:
- MND2 acts in positive regulation of protein autoubiquitination (part of spindle assembly checkpoint signaling) [PMID 22940250]
- MND2 acts in negative regulation of anaphase-promoting complex-dependent catabolic process (happens during meiotic prophase I) [PMID 15797380]
- MND2 acts in reciprocal meiotic recombination [PMID 11470404]
- MND2 acts in regulation of mitotic metaphase/anaphase transition [PMID 12609981]
- MND2 acts in mitotic sister chromatid segregation [PMID 15797379]
- MND2 acts in deactivation of mitotic spindle assembly checkpoint [PMID 22940250]
- MND2 acts in positive regulation of protein autoubiquitination (input CDC20) [PMID 22940250]
- MND2 has ubiquitin ligase inhibitor activity; input Anaphase-Promoting complex AMA1 variant [PMID 15797379]
Other statements:
- MND2 (located in nucleus) [PMID 15797380]
- MND2 (part of anaphase-promoting complex) [PMID 12574115]